Increase, Cell death leads to Occurrence, renal proximal tubular necrosis
Key event relationship 3765, AOP-Wiki
Upstream event: Increase, Cell death
Downstream event: Occurrence, renal proximal tubular necrosis

Part of:
- DNA adduct formation leading to kidney failure (AOP 472)